cyTregs modulate apoptosis in target cells
FOXP3+ T Cells—An Emerging Evidence in Periodontitis Therapeutics. Revan Birke Koca Ünsal, et al. Clin Exp Dent Res. 2025 Dec;11(6). PMC12705907, F3

cyTregs modulate apoptosis in target cells. (A) Granzyme and perforin pathway. (B) Fas/FasL and TRAIL/TRAILR pathway

Candidate Homo sapiens genes, from OCR of the figure and alias matching: BID, FAS, FADD
